Disruption, Sarcomere assembly leads to Decrease, Cardiac contractility
Key event relationship 1762, AOP-Wiki
Upstream event: Disruption, Sarcomere assembly
Downstream event: Decrease, Cardiac contractility

Part of:
- L-type calcium channel blockade leading to heart failure via decrease in cardiac contractility (AOP 261)